Organism: Escherichia coli K-12
EC: 2.6.1.66

Function:
Involved in transferase activity. L-valine + pyruvate = 3-methyl-2-oxobutanoate + L-alanine.

Reactions catalysed:
L-Valine + Pyruvic acid => L-Alanine + α-Ketoisovaleric acid

Enzyme or complex: valine-pyruvate aminotransferase (Valine--pyruvate aminotransferase, avtA, UniProt P09053)